Ethanol
Cavia porcellus, Comparative Toxicogenomics Database, MeSH D000431

Ethanol results in increased expression of protein:
- ACTA2, COL1A1, IL6, TGFB1, TNF (PMID 24239723)

Ethanol results in increased expression of mRNA:
- CD14, LBP, TLR4 (PMID 24239723)
- SPP1 (PMID 18703563)

Ethanol results in decreased expression of mRNA:
- CLDN1, OCLN, TJP1 (PMID 24239723)
- PPARA (PMID 18703563)

Ethanol results in decreased activity of protein:
- KCNA5, KCNH2 (PMID 28284858)
- PPARA (PMID 18703563)

Ethanol results in increased activity of protein:
- CYP2E1 (PMID 12451447)
- IKBKB (PMID 24239723)

Ethanol results in increased expression of protein modified form:
- NFKBIA (PMID 24239723)

Ethanol results in decreased expression of protein:
- RELA (PMID 24239723)

Interactions in context:
- Ascorbic Acid inhibits the reaction [Ethanol results in increased expression of ACTA2 protein] (PMID 24239723)
- Silymarin inhibits the reaction [Ethanol results in increased expression of ACTA2 protein] (PMID 24239723)
- Ascorbic Acid inhibits the reaction [Ethanol results in increased expression of CD14 mRNA] (PMID 24239723)
- Silymarin inhibits the reaction [Ethanol results in increased expression of CD14 mRNA] (PMID 24239723)
- Ascorbic Acid inhibits the reaction [Ethanol results in decreased expression of CLDN1 mRNA] (PMID 24239723)
- Silymarin inhibits the reaction [Ethanol results in decreased expression of CLDN1 mRNA] (PMID 24239723)
- Ascorbic Acid inhibits the reaction [Ethanol results in increased expression of COL1A1 protein] (PMID 24239723)
- Silymarin inhibits the reaction [Ethanol results in increased expression of COL1A1 protein] (PMID 24239723)
- Ascorbic Acid inhibits the reaction [Ethanol results in increased activity of IKBKB protein] (PMID 24239723)
- Silymarin inhibits the reaction [Ethanol results in increased activity of IKBKB protein] (PMID 24239723)
- Ascorbic Acid inhibits the reaction [Ethanol results in increased expression of IL6 protein] (PMID 24239723)
- Silymarin inhibits the reaction [Ethanol results in increased expression of IL6 protein] (PMID 24239723)
- Ascorbic Acid inhibits the reaction [Ethanol results in increased expression of LBP mRNA] (PMID 24239723)
- Silymarin inhibits the reaction [Ethanol results in increased expression of LBP mRNA] (PMID 24239723)
- Ascorbic Acid inhibits the reaction [Ethanol results in increased expression of NFKBIA protein modified form] (PMID 24239723)
- Silymarin inhibits the reaction [Ethanol results in increased expression of NFKBIA protein modified form] (PMID 24239723)
- Ascorbic Acid inhibits the reaction [Ethanol results in decreased expression of OCLN mRNA] (PMID 24239723)
- Silymarin inhibits the reaction [Ethanol results in decreased expression of OCLN mRNA] (PMID 24239723)
- Bezafibrate inhibits the reaction [Ethanol results in decreased activity of PPARA protein] (PMID 18703563)
- lipopolysaccharide, Escherichia coli O111 B4 promotes the reaction [Ethanol results in decreased activity of PPARA protein] (PMID 18703563)
- Ascorbic Acid inhibits the reaction [Ethanol results in decreased expression of RELA protein] (PMID 24239723)
- Silymarin inhibits the reaction [Ethanol results in decreased expression of RELA protein] (PMID 24239723)
- Ascorbic Acid inhibits the reaction [Ethanol results in increased expression of TGFB1 protein] (PMID 24239723)
- Silymarin inhibits the reaction [Ethanol results in increased expression of TGFB1 protein] (PMID 24239723)
- Ascorbic Acid inhibits the reaction [Ethanol results in decreased expression of TJP1 mRNA] (PMID 24239723)
- Silymarin inhibits the reaction [Ethanol results in decreased expression of TJP1 mRNA] (PMID 24239723)
- Ascorbic Acid inhibits the reaction [Ethanol results in increased expression of TLR4 mRNA] (PMID 24239723)
- Silymarin inhibits the reaction [Ethanol results in increased expression of TLR4 mRNA] (PMID 24239723)
- Ascorbic Acid inhibits the reaction [Ethanol results in increased expression of TNF protein] (PMID 24239723)
- Silymarin inhibits the reaction [Ethanol results in increased expression of TNF protein] (PMID 24239723)
- Capsaicin inhibits the reaction [TRPV1 protein results in increased susceptibility to Ethanol] (PMID 14762103)
- capsazepine inhibits the reaction [TRPV1 protein results in increased susceptibility to Ethanol] (PMID 14762103)
- TRPV1 protein results in increased susceptibility to Ethanol (PMID 14762103)

Effects on cell and tissue processes:
- Ethanol results in increased negative regulation of delayed rectifier potassium channel activity, in Heart Atria, Myocytes, Cardiac, Cells, Cultured (PMID 28284858)
- Ascorbic Acid inhibits the reaction [Ethanol affects positive regulation of I-kappaB kinase/NF-kappaB signaling], in Liver (PMID 24239723)
- Ethanol affects positive regulation of I-kappaB kinase/NF-kappaB signaling, in Liver (PMID 24239723)
- Ascorbic Acid inhibits the reaction [Ethanol affects positive regulation of interleukin-6 production], in Liver (PMID 24239723)
- Ethanol affects positive regulation of interleukin-6 production, in Liver (PMID 24239723)
- Silymarin inhibits the reaction [Ethanol affects positive regulation of interleukin-6 production], in Liver (PMID 24239723)
- Ascorbic Acid inhibits the reaction [Ethanol affects positive regulation of transforming growth factor beta1 production], in Liver (PMID 24239723)
- Ethanol affects positive regulation of transforming growth factor beta1 production, in Liver (PMID 24239723)
- Silymarin inhibits the reaction [Ethanol affects positive regulation of transforming growth factor beta1 production], in Liver (PMID 24239723)
- Ascorbic Acid inhibits the reaction [Ethanol affects positive regulation of tumor necrosis factor production], in Liver (PMID 24239723)
- Ethanol affects positive regulation of tumor necrosis factor production, in Liver (PMID 24239723)
- Silymarin inhibits the reaction [Ethanol affects positive regulation of tumor necrosis factor production], in Liver (PMID 24239723)
- Ascorbic Acid inhibits the reaction [Ethanol affects regulation of cytokine production involved in inflammatory response], in Liver (PMID 24239723)
- Ethanol affects regulation of cytokine production involved in inflammatory response, in Liver (PMID 24239723)
- Silymarin inhibits the reaction [Ethanol affects regulation of cytokine production involved in inflammatory response], in Liver (PMID 24239723)
